Glycolysis and gluconeogenesis
Organism: Homo sapiens. WikiPathways WP534.
Classified as: gluconeogenesis pathway; glycolysis pathway; citric acid cycle pathway; glycolysis/gluconeogenesis pathway

Glycolysis is the metabolic pathway that converts glucose C6H12O6, into pyruvate, CH3COCOO- and H+. The free energy released in this process is used to form the ATP and NADH.
Gluconeogenesis is a metabolic pathway that results in the generation of glucose from non-carbohydrate carbon substrates such as pyruvate, lactate, glycerol, glucogenic amino acids, and fatty acids.
Description adapted from Wikipedia.

Proteins on this pathway have targeted assays available via the CPTAC Assay Portal.

How the pathway is wired (the order is not curated; it follows the arrows of the diagram):
1. Glucose -> Glucose (stimulated by (SLC2A4, SLC2A1, SLC2A2, SLC2A5, SLC2A3))
2. Glucose => Glucose-6P (catalysed by (GCK, HK2, HK3, HK1))
3. Glucose-6P => Glucose (catalysed by G6PC (G6PC1))
4. Glucose-6P <-> [Pentose phosphate pathway]
5. Glucose-6P => Glucose-6P (open) (catalysed by PGI)
6. Glucose-6P -> [Glycogen metabolism]
7. Glucose-6P => Fructose 6P
8. Glucose-6P (open) => Fructose 6P (open) (catalysed by PGI)
9. Fructose 6P (open) => Fructose 6P (catalysed by PGI)
10. Fructose 6P => Glucose-6P (catalysed by GPI)
11. Fructose 6P => Fructose-1,6BP (catalysed by (PFKM, PFKP, PFKL))
12. Fructose-1,6BP => Fructose 6P (catalysed by (FBP1, FBP2))
13. Fructose-1,6BP => Glyceraldehyde 3P + Dihydroxyacetone-P (catalysed by (ALDOB, ALDOC, ALDOA))
14. Glyceraldehyde 3P => Fructose-1,6BP (catalysed by (ALDOB, ALDOC, ALDOA))
15. Glyceraldehyde 3P => Dihydroxyacetone-P
16. Glyceraldehyde 3P => 1,3BP-Glycerate (catalysed by GAPDH)
17. Dihydroxyacetone-P => Glyceraldehyde 3P (catalysed by TPI1)
18. Dihydroxyacetone-P -> [Triglyceride synthesis]
19. 1,3BP-Glycerate => Glyceraldehyde 3P (catalysed by GAPDH)
20. 1,3BP-Glycerate => 3P-Glycerate (catalysed by (PGK2, PGK1))
21. 3P-Glycerate => 1,3BP-Glycerate (catalysed by (PGK2, PGK1))
22. 3P-Glycerate => 2P-Glycerate (catalysed by PGAM1:PGAM2 complex)
23. 2P-Glycerate => 3P-Glycerate (catalysed by PGAM1:PGAM2 complex)
24. 2P-Glycerate => P-enolpyruvate (catalysed by ENO3:ENO2:ENO1 complex)
25. P-enolpyruvate => 2P-Glycerate (catalysed by ENO3:ENO2:ENO1 complex)
26. P-enolpyruvate => Pyruvate (catalysed by (PKM1, PKM2, PKLR))
27. Pyruvate -> Pyruvate (catalysed by MPC1:MPC2 complex)
28. Pyruvate => Lactate (catalysed by LDHA:LDHB:LDHAL6B:LDHC complex)
29. Pyruvate -> Oxaloacetate (catalysed by PC)
30. Pyruvate => Acetyl-CoA (catalysed by DLAT:PDHA1:DLD complex)
31. Oxaloacetate => Aspartate (catalysed by GOT2)
32. Oxaloacetate => Malate (catalysed by MDH2)
33. Aspartate => Oxaloacetate (catalysed by GOT2)
34. Malate => Oxaloacetate (catalysed by MDH2)
35. Acetyl-CoA -> [TCA cycle]
36. [TCA cycle] -> Malate (dashed line)
37. Lactate => Pyruvate (catalysed by LDHA:LDHB:LDHAL6B:LDHC complex)
38. Gluconeogenesis => Gluconeogenesis
39. Aspartate <-> Aspartate
40. Aspartate => Oxaloacetate (catalysed by GOT1)
41. Oxaloacetate => Aspartate (catalysed by GOT1)
42. Oxaloacetate => P-enolpyruvate (catalysed by PCK1)
43. Oxaloacetate => Malate (catalysed by MDH1)
44. Malate => Oxaloacetate (catalysed by MDH1)
45. Malate <-> Malate

Members (45): MDH2, TPI1, PCK1, PKM, SLC2A4, MDH1, GAPDH, LDHA, SLC2A1, LDHB, ENO3, PGAM1, PFKM, LDHAL6B, ENO2, DLAT, PGK2, SLC2A2, PFKP, PGK1, MPC1, G6PC1, PDHA1, ALDOB, ENO1, GCK, PC, LDHC, PFKL, SLC2A5, FBP1, HK2, ALDOC, PGAM2, GOT2, PKLR, FBP2, ALDOA, HK3, SLC2A3, MPC2, HK1, GOT1, DLD, GPI

Compounds: Glucose, Oxaloacetate, Glyceraldehyde 3P, Pyruvate, 1,3BP-Glycerate, Lactate, P-enolpyruvate, Fructose 6P, Fructose-1,6BP, Malate, Acetyl-CoA, Aspartate, 3P-Glycerate, 2P-Glycerate, Glucose-6P, Dihydroxyacetone-P, Glucose-6P (open), Fructose 6P (open)

Linked pathways: Pentose phosphate pathway; Glycogen metabolism; Triglyceride synthesis; TCA cycle
Diagram labels: Cytosol; Mitochondrion
Notes on components:
- G6PC (G6PC1): Not present in brain and muscle, so those organs can not produce their own glucose in the gluconeogenesis pathway
- GCK: Gck is mainly active in liver
- Glucose-6P: Glucose-6-Phosphate (2-)
- Glucose-6P (open): D-Glucose-6-Phosphate (2-) open form
- PGI: phosphoglucose isomerase (PGI)
- Fructose 6P (open): fructose-6-phosphate (2-) open form
- GPI: glucose-6-phosphate isomerase
References:
- Bricker DK et al. (2012) A mitochondrial pyruvate carrier required for pyruvate uptake in yeast, Drosophila, and humans. Science. PMID 22628558